DSPP signalling during dentineogenesis and dentine regeneration
DENTINE SIALOPHOSPHOPROTEIN SIGNAL IN DENTINEOGENESIS AND DENTINE REGENERATION. M.M. Liu, et al. Eur Cell Mater. ;42:43-62. PMC9019922, F5

(a) DSP183-219 binds to integrin β6 and forms a complex, activating phosphorylation of p38, Erk1/2 and Smad1/5/8. Phosphorylated Smad1/5/8 interact with Smad4. The complex is translocated into the nucleus. Phosphorylated Smad1/5/8 in coordination with Smad4 bind to SBEs in the DSPP regulatory region and activate DSPP transcription. On the other hand, DSP363-458 as a ligand interacts with the extracellular loop2 of Ocln194-241, stimulating Ocln phosphorylation at Ser490. Furthermore, the DSP-Ocln complex stimulates FAK phosphorylation at Ser722 and Tyr576 and then induces dental mesenchymal cell differentiation and mineralisation. (b) DPP binds to integrin α5β3 through its RGD domain. DPP-α5β3 activates MAPK signal pathway and up-regulates gene expression and cell differentiation. The RGD domain of DPP phosphorylates paxillin and FAK at Tyr397. Phosphorylated FAK activates Erk and phosphorylated Erk is translocated into the nucleus and activates transcription factor Elk-1 and downstream gene expression. In addition, the DSS repeat region of DPP mediates intracellular calcium store flux and triggers CaMKII activation, resulting in Smad1/5/8 signalling cascade. DSS, Asp-Ser-Ser; RGD, Arg-Gly-Asp.

Text mining of the figure suggests these Homo sapiens genes: SMAD5, SMAD1, TF, CRY1, SMAD4, DSPP, 107966124, CAT, BMP1, ELK1
